Curated chemical-gene interactions, Comparative Toxicogenomics Database
Organism: Drosophila melanogaster

Interactions in context:
- the compound binds to and affects the activity of [NACHRALPHA6 protein binds to NACHRALPHA5 protein binds to RIC-3 protein] (PMID 19944756)
- NACHRALPHA6 gene mutant form results in decreased susceptibility to the compound (PMID 19944756)

Compound: spinosyn A (MeSH C114883)
